Pathway figure: The calgranulins, S100A8, S100A9, and S100A12, are secreted by cells of the myeloid lineage such as neutrophils and monocytes
Paper: Biomarkers in Exhaled Breath Condensate and Serum of Chronic Obstructive Pulmonary Disease and Non-Small-Cell Lung Cancer. Mann Ying Lim, et al. Int J Chronic Dis. 2013;2013:578613. PMC4590922, F4
Automatic matches of the figure's words to Homo sapiens gene names (unchecked): S100A8, S100A9, S100A12, TLR4

Caption: The calgranulins, S100A8, S100A9, and S100A12, are secreted by cells of the myeloid lineage such as neutrophils and monocytes. They bind to TLR4 and RAGE on macrophages and activate the NF-κB signalling pathway which leads to the production of proinflammatory cytokines. The production of proinflammatory cytokines then provides a positive feedback by promoting the recruitment of more neutrophils and monocytes. S100A8 and S100A9 are also chemoattractants for MDSCs. MDSCs which move from bone marrow to peripheral blood cause immune suppression and enhance tumourigenesis by impairing cytotoxic CD8+ T cell and NK cell cytotoxicity.
